A drug

Properties
Formula: C53H72N2O12. (C6H5O3S)2
Exact mass: 1242.5004
Mol weight: 1243.48

Efficacy
Neuromuscular blocking agent

Pathways of the targets
Neuroactive ligand-receptor interaction (hsa04080)

Class
Musculo-skeletal system agent
DG02029  Muscle relaxant
DG01696  Peripherally-acting muscle relaxant
DG03117  Nondepolarizing neuromuscular blocking agent
DG01742  Quaternary ammonium compound type muscle relaxant

The drug described above: Atracurium besylate (USP)
KEGG drug D00758
Also called: Atracurium besilate (INN); Tracrium (TN)

Classification
Anatomical Therapeutic Chemical (ATC) classification > M MUSCULO-SKELETAL SYSTEM > M03 MUSCLE RELAXANTS > M03A MUSCLE RELAXANTS, PERIPHERALLY ACTING AGENTS > M03AC Other quaternary ammonium compounds > M03AC04 Atracurium
Drug groups > Musculo-skeletal system agent > DG02029  Muscle relaxant > DG01696  Peripherally-acting muscle relaxant > DG03117  Nondepolarizing neuromuscular blocking agent > DG00771  Atracurium
Drug groups > Musculo-skeletal system agent > DG01742  Quaternary ammonium compound type muscle relaxant > DG00771  Atracurium
Target-based classification of drugs > Ion channels > Ligand-gated ion channels > Acetylcholine (nicotinic) > CHRN (neuronal type)

Comment
ATC code: M03AC04
Chemical structure group: DG00771
Product (DG00771): D00758<US>

Cross-references
CAS: 64228-81-5
PubChem: 7847823
ChEBI: 2915
LigandBox: D00758
J-GLOBAL: J311.966A
